Organism: Homo sapiens
Source: HGNC, mainclass

Members (3):
- LRAT, LRATD1, LRATD2

Category: LRAT domain containing